Organism: Chelativorans sp. (strain BNC1)

Sub-pathway: sulfite from sulfate
Member: Adenosine 5'-phosphosulfate reductase, gene cysH (Meso_3992), UniProt Q11B66, EC 1.8.4.10
  [thioredoxin]-disulfide + sulfite + AMP + 2 H(+) = adenosine 5'-phosphosulfate + [thioredoxin]-dithiol [RHEA:21976]
  Cofactors: [4Fe-4S] cluster
  Location: Cytoplasm
  Function: Catalyzes the formation of sulfite from adenosine 5'-phosphosulfate (APS) using thioredoxin as an electron donor.
  Evidence for the pathway: by sequence model
Step 1 of 3: Sulfate adenylyltransferase subunit 2, gene cysD (Meso_0833), UniProt Q11K42, EC 2.7.7.4
  sulfate + ATP + H(+) = adenosine 5'-phosphosulfate + diphosphate [RHEA:18133]
  Function: With CysN forms the ATP sulfurylase (ATPS) that catalyzes the adenylation of sulfate producing adenosine 5'-phosphosulfate (APS) and diphosphate, the first enzymatic step in sulfur assimilation pathway. APS synthesis involves the formation of a high-energy phosphoric-sulfuric acid anhydride bond driven by GTP hydrolysis by CysN coupled to ATP hydrolysis by CysD.
  Evidence for the pathway: by sequence model

Pathway: hydrogen sulfide biosynthesis (sulfur metabolism) in Chelativorans sp. (strain BNC1).
